Organism: Escherichia coli K-12 MG1655
EC: 2.1.1.77
Location: Cytoplasm
General function: Involved in protein-L-isoaspartate (D-aspartate) O-methyltransferase activity
Specific function: Catalyzes the methyl esterification of L-isoaspartyl residues in peptides and proteins that result from spontaneous decomposition of normal L-aspartyl and L-asparaginyl residues. It plays a role in the repair and/or degradation of damaged proteins. This enzyme does not act on D-aspartyl residues

Reactions:
S-Adenosylmethionine + Protein L-isoaspartate <=> S-Adenosylhomocysteine + Protein L-isoaspartate methyl ester
S-Adenosylmethionine + a [protein]-L-β-isoaspartate => S-Adenosylhomocysteine + a protein L-β-isoaspartate α-methyl ester + Hydrogen ion

Metabolites:
Hydrogen ion; S-Adenosylhomocysteine; S-Adenosylmethionine

Gene Ontology:
Function: catalytic activity; methyltransferase activity; protein-L-isoaspartate (D-aspartate) O-methyltransferase activity; S-adenosylmethionine-dependent methyltransferase activity; transferase activity; transferase activity, transferring one-carbon groups
Process: macromolecule metabolic process; macromolecule modification; metabolic process; protein modification process

References:
PMID 9278503, PMID 1860862, PMID 16738553, PMID 8132457, PMID 7928962, PMID 8208244

Protein: Protein-L-isoaspartate O-methyltransferase (pcm, b2743, UniProt P0A7A5); also called L-isoaspartyl protein carboxyl methyltransferase, Protein L-isoaspartyl methyltransferase, Protein-beta-aspartate methyltransferase, PIMT